IV3GalNAcb,II3NeuAc-Gg4-Cer
KEGG glycan G02824
Also called: (Gal)2 (GalNAc)2 (Glc)1 (Neu5Ac)1 (Cer)1

## Properties
- Mass: 1184.1 (Cer)
- Composition: (Gal)2 (GalNAc)2 (Glc)1 (Neu5Ac)1 (Cer)1

## Cross-references
- CCSD
- GlyTouCan: G53743TV
- JCGGDB: JCGG-STR030898
